Chlorhexidine
Homo sapiens, Comparative Toxicogenomics Database, MeSH D002710

Chlorhexidine results in decreased activity of protein:
- ACHE (PMID 33844597)

Interactions in context:
- Chlorhexidine inhibits the reaction [IYD protein results in increased metabolism of Monoiodotyrosine] (PMID 33352258)
- Chlorhexidine inhibits the reaction [SLC22A2 protein results in increased uptake of 4-(4-dimethylaminostyryl)-1-methylpyridinium] (PMID 21599003)

Effects on cell and tissue processes:
- Chlorhexidine promotes the reaction [Temozolomide results in increased cell death], in Skin, Cell Line, Tumor (PMID 19435820)
- Chlorhexidine results in decreased cell population proliferation, in Mouth, Epithelial Cells, Cell Line (PMID 24972711)
